Reaction: N,N-Dimethyl-4-nitrosoaniline + Octan-2-ol <-> Octan-2-one + 4-(Hydroxylamino)-N,N-dimethylaniline (SABIO-RK)

Rhodococcus erythropolis: NDMA-dependent alcohol dehydrogenase (EC 1.1.99.36), P81747. Source: Nicotinoprotein (NADH-containing) alcohol dehydrogenase from Rhodococcus erythropolis DSM 1069: an efficient catalyst for coenzyme-independent oxidation of a broad spectrum of alcohols and the interconversion of alcohols and aldehydes (PMID 10784035).
  - Octan-2-ol + N,N-Dimethyl-4-nitrosoaniline => Octan-2-one + 4-(Hydroxylamino)-N,N-dimethylaniline; rate law Allosteric feedback inhibition; pH 7, 20 °C; concentration(N,N-Dimethyl-4-nitrosoaniline) 2.8e-05 M, concentration(Octan-2-ol) 1e-06 to 0.2 M, Vmax/Km(Octan-2-ol) 103.3 s^-1 g^-1, Km(Octan-2-ol) 0.00012 M, Vmax 1.25e-05 mol s^-1 g^-1